Pathway figure: Two NFKB signaling pathways include the classical (canonical) and alternative (noncanonical) routes
Paper: NF-κB signaling and the tumor microenvironment in osteosarcoma: implications for immune evasion and therapeutic resistance. Shaoyan Shi, et al. Front Immunol. 2025;16(NA). PMC11821961, F1
Text mining of the figure suggests these Homo sapiens genes: BCR, CD40, LTA, LTB, LTBR, SYK, LYN, TRAF6, TRAF2, LCK, BTK, BLNK, LAT, TIRAP, MYD88, TRADD, TRAF3, IRAK1, IRAK4, TRAF5, CYLD, TAB1, TAB2, RELB, RELA

Caption: The two NF-κB signaling pathways include the classical (canonical) and alternative (noncanonical) routes. The classical NF-κB signaling pathway is activated by factors such as tumor necrosis factor (TNF), interleukin-1 (IL-1), and Toll-like receptor ligands including lipopolysaccharide (LPS), as well as through the activation of T cell and B cell receptors. This pathway plays a critical role in regulating gene expression associated with inflammation, cell proliferation, survival, epithelial-to-mesenchymal transition, invasion, angiogenesis, and metastasis. However, the alternative NF-κB signaling pathway is initiated by molecules such as lymphotoxin (LT), receptor activator of NF-κB ligand (RANKL), CD40 ligand (CD40L), and B cell-activating factor (BAFF). It primarily induces genes essential for the formation and maintenance of secondary lymphoid structures and associated components within the tumor microenvironment (TME). While LPS can also stimulate the alternative pathway to a lesser extent, LT, RANKL, CD40L, and BAFF retain the classical pathway activation capacity as well
